Organism: Jannaschia sp. (strain CCS1)

Sub-pathway: chorismate from D-erythrose 4-phosphate and phosphoenolpyruvate
Step 2 of 7: 3-dehydroquinate synthase, gene aroB (Jann_2487), UniProt Q28PF8, EC 4.2.3.4
  7-phospho-2-dehydro-3-deoxy-D-arabino-heptonate = 3-dehydroquinate + phosphate [RHEA:21968]
  Cofactors: Co(2+), Zn(2+), NAD(+)
  Location: Cytoplasm
  Function: Catalyzes the conversion of 3-deoxy-D-arabino-heptulosonate 7-phosphate (DAHP) to dehydroquinate (DHQ).
  Evidence for the pathway: by sequence model
Step 3 of 7: 3-dehydroquinate dehydratase, gene aroQ (Jann_2300), UniProt Q28PZ5, EC 4.2.1.10
  3-dehydroquinate = 3-dehydroshikimate + H2O [RHEA:21096]
  Function: Catalyzes a trans-dehydration via an enolate intermediate.
  Evidence for the pathway: by sequence model
Step 4 of 7: Shikimate dehydrogenase (NADP(+)), gene aroE (Jann_0196), UniProt Q28VZ9, EC 1.1.1.25
  shikimate + NADP(+) = 3-dehydroshikimate + NADPH + H(+) [RHEA:17737]
  Function: Involved in the biosynthesis of the chorismate, which leads to the biosynthesis of aromatic amino acids. Catalyzes the reversible NADPH linked reduction of 3-dehydroshikimate (DHSA) to yield shikimate (SA).
  Evidence for the pathway: by sequence model
Step 6 of 7: 3-phosphoshikimate 1-carboxyvinyltransferase, gene aroA (Jann_0708), UniProt Q28UI7, EC 2.5.1.19
  3-phosphoshikimate + phosphoenolpyruvate => 5-O-(1-carboxyvinyl)-3-phosphoshikimate + phosphate [RHEA:21256]
  Location: Cytoplasm
  Evidence for the pathway: by sequence model
Step 7 of 7: Chorismate synthase, gene aroC (Jann_0331), UniProt Q28VL4, EC 4.2.3.5
  5-O-(1-carboxyvinyl)-3-phosphoshikimate = chorismate + phosphate [RHEA:21020]
  Cofactors: FMNH2
  Function: Catalyzes the anti-1,4-elimination of the C-3 phosphate and the C-6 proR hydrogen from 5-enolpyruvylshikimate-3-phosphate (EPSP) to yield chorismate, which is the branch point compound that serves as the starting substrate for the three terminal pathways of aromatic amino acid biosynthesis. This reaction introduces a second double bond into the aromatic ring system.
  Evidence for the pathway: by sequence model

Pathway: chorismate biosynthesis (metabolic intermediate biosynthesis) in Jannaschia sp. (strain CCS1).
